Retinal dystrophy and iris coloboma with or without congenital cataract
KEGG disease H02290
Category: Nervous system disease

Retinal dystrophy and iris coloboma with or without congenital cataract (RDICC) is an autosomal dominant condition of retinal dystrophy and bilateral coloboma, present in varying degrees. A mutation in microRNA-204 (miR-204) has been identified in all affected individuals. It has been demonstrated that miR-204 is necessary for normal photoreceptor function.

[Genes]
- MIR204 (microRNA 204)

[Classification]
- Human diseases in ICD-11 classification > 09 Diseases of the visual system > Disorders of the eyeball posterior segment > Disorders of the retina > 9B70  Inherited retinal dystrophies

[Cross-references]
- ICD-11: 9B70
- OMIM: 616722

[References]
- Conte I et al. MiR-204 is responsible for inherited retinal dystrophy associated with ocular coloboma. Proc Natl Acad Sci U S A 112:E3236-45 (2015) doi:10.1073/pnas.1401464112
